Organism: Aromatoleum aromaticum (strain DSM 19018 / LMG 30748 / EbN1) (Azoarcus sp. (strain EbN1))

Sub-pathway: L-leucine from 3-methyl-2-oxobutanoate
Step 1 of 4: 2-isopropylmalate synthase, gene leuA (AZOSEA40570), UniProt Q5NXN2, EC 2.3.3.13
  3-methyl-2-oxobutanoate + acetyl-CoA + H2O = (2S)-2-isopropylmalate + CoA + H(+) [RHEA:21524]
  Cofactors: Mn(2+)
  Location: Cytoplasm
  Evidence for the pathway: by sequence model
Step 2 of 4: 3-isopropylmalate dehydratase large subunit, gene leuC (AZOSEA26910), UniProt Q5P1J8, EC 4.2.1.33
  (2R,3S)-3-isopropylmalate = (2S)-2-isopropylmalate [RHEA:32287]
  Cofactors: [4Fe-4S] cluster
  Evidence for the pathway: by sequence model
Step 2 of 4: 3-isopropylmalate dehydratase small subunit, gene leuD (AZOSEA26920), UniProt Q5P1J7, EC 4.2.1.33
  (2R,3S)-3-isopropylmalate = (2S)-2-isopropylmalate [RHEA:32287]
  Function: Catalyzes the isomerization between 2-isopropylmalate and 3-isopropylmalate, via the formation of 2-isopropylmaleate.
  Evidence for the pathway: by sequence model
Step 3 of 4: 3-isopropylmalate dehydrogenase, gene leuB (AZOSEA26930), UniProt Q5P1J6, EC 1.1.1.85
  (2R,3S)-3-isopropylmalate + NAD(+) = 4-methyl-2-oxopentanoate + CO2 + NADH [RHEA:32271]
  Cofactors: Mg(2+), Mn(2+)
  Location: Cytoplasm
  Function: Catalyzes the oxidation of 3-carboxy-2-hydroxy-4-methylpentanoate (3-isopropylmalate) to 3-carboxy-4-methyl-2-oxopentanoate. The product decarboxylates to 4-methyl-2 oxopentanoate.
  Evidence for the pathway: by sequence model

Pathway: L-leucine biosynthesis (amino-acid biosynthesis) in Aromatoleum aromaticum (strain DSM 19018 / LMG 30748 / EbN1) (Azoarcus sp. (strain EbN1)).
